Formation of the embryonic stem cell BAF (esBAF) complex

Organism: Homo sapiens
Source: Reactome R-HSA-9933946

Part of: SWI/SNF chromatin remodelers

A distinct BAF complex has been identified in mouse and human embryonic stem cells (esBAF) (Ho, Jothi et al, 2009, Ho, Ronan et al, 2009; Zhang et al, 2014; reviewed in Kadoch and Crabtree, 2015; Cenik and Shilatifard, 2021; Innis and Cabot, 2020). esBAF is characterized by the presence of SMARCA4/BRG1 to the exclusion of SMARCA2/BRM and SMARCD1/BAF60A. Where mouse esBAF uses only SMARCC1 (BAF155), human esBAF appears to contain both SMARCC1 (BAF155) and SMARCC2 (BAF170) (Ho, Ronan et al, 2009; Ho, Jothi et al, 2009; Zhang et al, 2014; Wade et al, 2015). esBAF also contains subunits BCL11A/B (Kadoch et al, 2013; reviewed in Kadoch and Crabtree, 2015; Innis and Cabot, 2020; Cenik and Shilatifard, 2021).
esBAF colocalizes with each of the pluripotency factors, and overexpression of esBAF subunits induces pluripotency in fibroblasts (Ho, Ronan et al, 2009; Ho et al, 2011).
As the assembly of human esBAF has not been examined in detail, this pathway is based on the modular assembly of cBAF, pBAF and ncBAF (Mashtalir et al, 2018; Mashtalir et al, 2020).
Evidence (PubMed): 33143733, 33053319, 30343899, 32958894, 25241744, 26601204, 21785422, 26119756, 19279218, 19279220, 23644491

Steps in order:

Step 1: SMARCC1 and SMARCC2 bind SMARCD1
Unlike mouse esBAF, which appears to only contain BAF155 (equivalent to human SMARCC1), human esBAF contains a dimer of BAF155 (SMARCC1) and BAF170 (SMARCC2) (Ho, Ronan et al, 2009, Ho, Jothi et al, 2009; Wade et al, 2015; Zhang et al, 2014). The SMARCC dimer interacts with SMARCD1 (BAF60A) to form the core assembly module; SMARCD2/BAF60B and SMARCD3/BAF60C have been variably reported in different esBAF complex purifications (Ho, Ronan et al, 2009, Ho, Jothi et al, 2009; Zhang et al, 2014; reviewed in Kadoch and Crabtree, 2015; Cenik and Shilatifard, 2021; Innis and Cabot, 2020).
SMARCD1, (SMARCD2, SMARCD3) + SMARCC2 + SMARCC1 -> SMARCC1:SMARCC2 dimer:SMARCD
Takes place in: nucleoplasm
Where:
  SMARCD1, (SMARCD2, SMARCD3) = any of SMARCD1, SMARCD2, SMARCD3
  SMARCC1:SMARCC2 dimer:SMARCD = complex of SMARCD1, (SMARCD2, SMARCD3), SMARCC1:SMARCC2 dimer
  SMARCC1:SMARCC2 dimer = complex of SMARCC2, SMARCC1
Evidence (PubMed): 33143733, 32958894, 25241744, 26601204, 26119756, 19279218, 19279220
Next: step 2

Step 2: SMARCE1 and SMARCB1 bind SMARCC1:SMARCC2 dimer:SMARCD1
Both human and mouse esBAF complexes contain SMARCB1 and SMARCE1 as part of the core structure (Ho, Jothi et al, 2009, Ho, Ronan et al, 2009; Zhang et al, 2014).
SMARCB1 + SMARCC1:SMARCC2 dimer:SMARCD + SMARCE1 -> SMARCC1:SMARCC2 dimer:SMARCD1:SMARCE1:SMARCB1
Takes place in: nucleoplasm
Where:
  SMARCC1:SMARCC2 dimer:SMARCD1:SMARCE1:SMARCB1 = complex of SMARCB1, SMARCC1:SMARCC2 dimer:SMARCD, SMARCE1
Evidence (PubMed): 25241744, 19279218, 19279220
Next: step 3

Step 3: ARID1A binds SMARCC1:SMARCC2 dimer:SMARCD1:SMARCE1:SMARCB1
ARID1A appears to be the most abundant ARID subunit in human esBAF complexes, although ARID1B and ARID2 have been identified in low amounts in some human and mouse purifications (Ho, Jothi et al, 2009; Ho, Ronan et al, 2009; Zhang et al, 2014; reviewed in Kadoch and Crabtree, 2015; Innis and Cabot, 2020; Cenik and Shilatifard, 2021).
SMARCC1:SMARCC2 dimer:SMARCD1:SMARCE1:SMARCB1 + ARID1A -> SMARCC1:SMARCC2 dimer:SMARCD1:SMARCE1:SMARCB1:ARID1A
Takes place in: nucleoplasm
Where:
  SMARCC1:SMARCC2 dimer:SMARCD1:SMARCE1:SMARCB1:ARID1A = complex of SMARCC1:SMARCC2 dimer:SMARCD1:SMARCE1:SMARCB1, ARID1A
Evidence (PubMed): 33143733, 32958894, 25241744, 26601204, 19279218, 19279220
Next: step 4

Step 4: DPF2, PHF10 bind SMARCC1:SMARCC2 dimer:SMARD1:ARID1A
Based on the purification of the mouse complex, esBAF appears to contain either DPF2 or PHF10 (Ho, Jothi et al, 2009, Ho, Ronan et al, 2009; reviewed in Kadoch and Crabtree, 2015; Innis and Cabot, 2020; Cenik and Shilatifard, 2021).
DPF2,PHF10 + SMARCC1:SMARCC2 dimer:SMARCD1:SMARCE1:SMARCB1:ARID1A -> SMARCC1:SMARCC2 dimer:SMARCD1:SMARCE1:SMARCB1ARID1A:DPF2, PHF10
Takes place in: nucleoplasm
Where:
  DPF2,PHF10 = any of PHF10, DPF2
  SMARCC1:SMARCC2 dimer:SMARCD1:SMARCE1:SMARCB1ARID1A:DPF2, PHF10 = complex of DPF2,PHF10, SMARCC1:SMARCC2 dimer:SMARCD1:SMARCE1:SMARCB1:ARID1A
Evidence (PubMed): 33143733, 32958894, 25241744, 19279218, 19279220
Next: step 5

Step 5: SMARCA4, BCL11A,B-containing ATPase module binds SMARCC1:SMACC2 dimer:SMARCD1:SMARCE1:SMARCB1:ARID1A:DPF2, PHF10
The ATPase module of the esBAF complex contains SMARCA4/BRG1 to the exclusion of SMARCA2/BRM (Zhang et al, 2014; Ho et al, 2009; reviewed in Kadoch and Crabtree, 2015; Innis and Cabot, 2020 Cenik and Shilatifard, 2021). Like the cBAF and ncBAF, esBAF also contains the SS18 subunit, and is additionally characterized by the inclusion of either BCL11A or BCL11B. Whether BCL11A and B are unique to esBAF or are also components of cBAF is not clear (Kadoch et al, 2013; Mashtalir et al, 2018; Mashtalir et al, 2020; reviewed in Kadoch and Crabtree, 2015; Innis and Cabot, 2020; Cenik and Shilatifard, 2021).
SMARCC1:SMARCC2 dimer:SMARCD1:SMARCE1:SMARCB1ARID1A:DPF2, PHF10 + SMARCA4, BCL11A,B-containing ATPase module -> esBAF
Takes place in: nucleoplasm
Where:
  SMARCA4, BCL11A,B-containing ATPase module = complex of SS18, SMARCA4, BCL7A,B,C, BCL11A, BCL11B, ACTL6A, ACTB
  BCL7A,B,C = any of BCL7A, BCL7B, BCL7C
  BCL11A, BCL11B = any of BCL11A, BCL11B
  esBAF = complex of SMARCC1:SMARCC2 dimer:SMARCD1:SMARCE1:SMARCB1ARID1A:DPF2, PHF10, SMARCA4, BCL11A,B-containing ATPase module
Evidence (PubMed): 33143733, 33053319, 30343899, 32958894, 25241744, 26601204, 19279220, 23644491
Leads on, in another pathway, to: Formation of neuronal progenitor BAF (npBAF) (in Formation of neuronal progenitor and neuronal BAF (npBAF and nBAF))

Members (19): ACTB, ACTL6A, ARID1A, BCL11A, BCL11B, BCL7A, BCL7B, BCL7C, DPF2, PHF10, SMARCA4, SMARCB1, SMARCC1, SMARCC2, SMARCD1, SMARCD2, SMARCD3, SMARCE1, SS18